creatine amidinohydrolase
KEGG reaction R01566

[Equation]
Creatine + H2O <=> Sarcosine + Urea

[Compounds]
* H2O (C00001, H2O)
* Urea (C00086, CH4N2O)
* Sarcosine (C00213, C3H7NO2)
* Creatine (C00300, C4H9N3O2)

[Substrate-product pairs]
* Urea / Creatine (RC00548)
* Sarcosine / Creatine (RC00549)

[Pathways]
* Glycine, serine and threonine metabolism (map00260)
* Arginine and proline metabolism (map00330)
* Metabolic pathways (map01100)

[Enzymes]
* creatinase (EC 3.5.3.3)

[Orthologs]
* creatinase (K08688)

[Cross-references]
* RHEA: 22459
